Relations of Homo sapiens PPOX in Comparative Toxicogenomics Database, through Pathway Commons
Gene-to-gene relations here were derived automatically, often by joining two papers through a shared chemical. They need not mean that one gene acts on the other.

PPOX has its expression controlled by NOG [PMID 27188386].
PPOX is affected by 17beta-estradiol [PMID 31614463]; Bisphenol B [PMID 34186270]; CGP 52608 [PMID 28238834]; acifluorfen [PMID 7697001, 8771201]; acrylamide [PMID 32763439]; aristolochic acid A [PMID 33212167]; atrazine [PMID 22378314]; bisphenol A [PMID 33376534]; cyclosporin A [PMID 25562108]; dorsomorphin [PMID 27188386]; doxorubicin [PMID 29803840]; entinostat [PMID 26272509, 27188386]; ivermectin [PMID 32959892]; methyl methanesulfonate [PMID 23649840]; methylmercury chloride [PMID 28001369]; panobinostat [PMID 26272509, 27188386]; phenylmercury acetate [PMID 26272509, 27188386]; sunitinib [PMID 31533062]; tunicamycin [PMID 22378314]; valproic acid [PMID 23179753, 24383497, 25192806, 26272509, 27188386, 28001369]; vorinostat [PMID 27188386].
PPOX is in a complex with RORA.